Pathway figure: Possible interactions between PVN inflammation and sympathoexcitation in spontaneously hypertensive rats
Paper: Age-dependent alterations to paraventricular nucleus insulin-like growth factor 1 receptor (IGF-1R) as a possible link between sympathoexcitation and inflammation. Olalekan M. Ogundele, et al. J Neurochem. ;139(5):706-721. PMC5590639, F9
Automatic matches of the figure's words to Homo sapiens gene names (unchecked): IGF1R, IL1B, MYD88, TLR4, HMGB1, CXCR4

Caption: Schematic illustration of possible interactions between PVN inflammation and sympathoexcitation in spontaneously hypertensive rats. The activation of HMGB1 occurs as a result post-translational modifications which involves acetylation of the box B components. This is also associated with the cytoplasmic translocation of the protein. Depending on its redox state, HMGB1 either binds to TLR4 or CXCR4 to promote inflammation or leucocyte migration in the nervous system. The activities of MAPK in HMGB1 signaling facilitate the release of downstream molecules (NF-κB). Furthermore, it increases the release of transcriptomes (Nurr1 and Pitx3; not investigated), which favors the production of tyrosine hydroxylase (catecholaminergic activity). MAPK also increases the presynaptic releases of glutamate (vesicular glutamate activity) and control catecholaminergic neurotransmission; thus affecting sympathoexcitation. In a separate pathway, HMGB1 promotes the depletion of nNOS and depletes the “inhibitory” GABAergic system; further promoting sympathoexcitation. Change in the expression pattern of IGF-1R may play important roles in the control of inflammation and sympathoexcitation. Through the activation of CamKIIα, IGF-1R reduces the rate at which HMGB1 activates NF-κB. Similarly, CamKIIα phosphorylates MAPK/Erk1/Erk2 to reduce the progression of inflammation mediated through TLR4. Ultimately, IGF-1R and its secondary messenger molecule (CamKIIα) interact with catecholaminergic receptors at synaptic terminals to exert control on the activation of ionotropic glutamatergic receptors.
